Reaction: NAD+ + D-Ribitol 5-phosphate <-> NADH + H+ + D-Ribulose 5-phosphate (SABIO-RK)

Lactobacillus casei: ribitol-5-phosphate 2-dehydrogenase (EC 1.1.1.137). Source: Purification and characterization of ribitol-5-phosphate and xylitol-5-phosphate dehydrogenases from strains of Lactobacillus casei (PMID 3104310).
  H+ + NADH + D-Ribulose 5-phosphate => D-Ribitol 5-phosphate + NAD+; pH 8.5; Km(NADH) 2.5e-05 M, Km(D-Ribulose 5-phosphate) 0.00066 M